A biosynthetic gene cluster
Organism: Acremonium chrysogenum ATCC 11550 (NCBI taxon 857340)
Biosynthetic class: PKS
Locus: JPKY01000049.1, positions 38594-73209
Annotation: completeness unknown, quality questionable.

Genes, in cluster order
- ACRE_048110 (KFH44377.1): 6-hydroxy-D-nicotine oxidase-like protein. predicted role: biosynthetic, additional
- ACRE_048120 (KFH44394.1): hypothetical protein
- ACRE_048130 (KFH44385.1): putative transporter-like protein. predicted role: transport
- ACRE_048140 (KFH44390.1): hypothetical protein
- ACRE_048150 (KFH44401.1): Transcriptional activator protein-like protein
- ACRE_048160 (KFH44392.1): Salicylate hydroxylase-like protein. predicted role: other
- ACRE_048170 (KFH44362.1): Conidial yellow pigment biosynthesis polyketide synthase-like protein. predicted role: biosynthetic; domain order PKS_KS(Iterative-KS) - PKS_AT - PP-binding - cMT - NAD_binding_4
- ACRE_048180 (KFH44396.1): Lovastatin nonaketide synthase-like protein. predicted role: biosynthetic; domain order PKS_KS(Iterative-KS) - PKS_AT - PKS_DH - cMT - PKS_ER - PKS_KR - PKS_PP

References: PMID 30809786, doi:10.3390/molecules21060715

This cluster makes sorbicillin, 2'3'-dihydrosorbicillin, sorbicillinol, oxosorbicillinol and 5 more (MIBiG BGC0002190).

Compounds
- sorbicillin: SMILES C/C=C/C=C/C(=O)C1=CC(=C(C(=C1O)C)O)C; bioactivity: cytotoxic at 1.6 micromolar; database ids npatlas:NPA024619, pubchem:5376187
- 2'3'-dihydrosorbicillin: SMILES C/C=C/CCC(=O)C1=CC(=C(C(=C1O)C)O)C; bioactivity: cytotoxic at 7.4 micromolar; database ids pubchem:21676140, npatlas:NPA024620
- sorbicillinol: SMILES C/C=C/C=C/C(=O)C1=C[C@](C(=O)C(=C1O)C)(C)O; database ids npatlas:NPA013189
- oxosorbicillinol: SMILES C/C=C/C=C/C(=C\1/C(=C(C(=O)[C@@](C1=O)(C)O)C)O)/O; bioactivity: antibacterial; database ids pubchem:10015650, npatlas:NPA001693
- bisvertinolone (spelled bisvertinolon in paper): SMILES C/C=C/C=C/C(=C/1\[C@@H]2[C@@]3(C(=O)/C(=C(\C=C\C=C\C)/O)/C(=O)[C@]([C@]3(O[C@@]2(C(=O)C(=C1O)C)C)O)(C)O)C)/O; bioactivity: cytotoxic at 5.3 micromolar, inhibitor; database ids pubchem:44584013, npatlas:NPA018406
- dihydrobisvertinolone: SMILES C/C=C/CCC(=O)C1=C([C@]2([C@H]3/C(=C(\C=C\C=C\C)/O)/C(=C(C(=O)[C@]3(O[C@]2([C@@](C1=O)(C)O)O)C)C)O)C)O; bioactivity: cytotoxic at 0.52 micromolar; database ids pubchem:11352806, npatlas:NPA010517
- tetrahydrobisvertinolone: SMILES C/C=C/CCC(=O)C1=C(C(=C([C@@]2([C@H]1[C@@]3(C(=C(C(=O)[C@]([C@@]3(O2)O)(C)O)C(=O)CC/C=C/C)O)C)C)O)C)O; bioactivity: cytotoxic at 16.7 micromolar; database ids npatlas:NPA018375, pubchem:11272310
- bisorbicillinol: SMILES C/C=C/C=C/C(=C/1\[C@@H]2[C@@H]3[C@](C(=C(C(=O)[C@@]3([C@](C1=O)(C(=O)[C@@]2(C)O)C)C(=O)/C=C/C=C/C)C)O)(C)O)/O; bioactivity: antibacterial; database ids pubchem:11375385
- 2'3'-dihydrosorbicillinol: SMILES C/C=C/CCC(C1=C[C@](C)(O)C(C(C)=C1O)=O)=O; bioactivity: antibacterial